aminoacrylate hydrolase
KEGG ortholog K09023
Symbol: rutD
EC: 3.5.1.-

Reactions catalysed
Aminoacrylate + H2O <=> 3-Oxopropanoate + Ammonia (R09983)

Pathways
Pyrimidine metabolism (map00240)
Metabolic pathways (map01100)

Modules
Pyrimidine degradation, uracil => 3-hydroxypropanoate (M00939)

Genes in model organisms
Escherichia coli K-12 MG1655: rutD

Cross-references
COG: COG0596

References
Kim KS et al. The Rut pathway for pyrimidine degradation: novel chemistry and toxicity problems. J Bacteriol 192:4089-102 (2010) doi:10.1128/JB.00201-10
